Pathway figure: Potential origins of lipointoxication in CF
Paper: Glued in lipids: Lipointoxication in cystic fibrosis. Clarisse Vandebrouck, et al. EBioMedicine. 2020 Nov;61:103038. PMC7648119, F2
Possible Homo sapiens genes, matched automatically to the figure's text: PLA2G1B, PLA2G2A, PLA2G5, PLA2G10, PLA2G2D, PLA2G2E, PLA2G3, PLA2G2F, PLA2G12A, PLA2G4D, PLA2G2C, PLA2G4A, PLA2G7, PLA2G6, PLA2G4C, PLA2G12B, CFTR

Caption: The potential origins of lipointoxication in CF. Lipointoxication is defined as an imbalance among Saturated Fatty Acids (SFA) and Unsaturated Fatty Acids (UFA) within the main membrane constituents, namely Phospholipids (PL). Altered CFTR function results in several organ dysfunctions which could account for alterations in the repertoire of fatty acids available to the cells (and particularly bronchial epithelial cells), with an excess of SFA at the expense of UFA. These processes include Cystic Fibrosis-related Liver Disease (CFLD) and pancreatic insufficiency, leading to malabsorption of PolyUnsaturated Fatty Acids (PUFA), but also hypoxia, which precludes the desaturation steps required to form UFA from SFA (). Moreover, mutations in the CFTR genes are also associated to an increased flux through the ω−6 pathway, which may account for decreased levels of LOE and DHA, and increased activity of Phospholipase A2 (PLA2), leading to a decrease in the amount of PUFA-containing PL species (). See text for details.
